21 reactions in ModelSEED biochemistry, ordered through shared intermediates.

1. rxn04047 | R05809 | S-Adenosyl-homocysteine + H+ + Cobalt-precorrin 4 => S-Adenosyl-L-methionine + Cobalt-precorrin 3 | EC 2.1.1.131
2. rxn04048 | cobalt-precorrin-4 methyltransferase | S-Adenosyl-L-methionine + H+ + Cobalt-precorrin 4 <=> S-Adenosyl-homocysteine + Cobalt-precorrin 5 | EC 2.1.1.133
3. rxn07586 | cobalt-precorrin 5A acylhydrolase | H2O + Cobalt-precorrin 5 <=> Acetaldehyde + Cobalt-precorrin 5B | EC 3.7.1.12
4. rxn07587 | S-adenosyl-L-methionine:cobalt-precorrin-5B (C1)-methyltransferase | S-Adenosyl-L-methionine + Cobalt-precorrin 5B <=> S-Adenosyl-homocysteine + 2 H+ + Cobalt-precorrin 6 | EC 2.1.1.195
5. rxn04050 | R05812 | NADPH + 2 H+ + Cobalt-precorrin 6 <=> NADP + Cobalt-precorrin 6B | EC 1.3.1.54
6. rxn39859 | S-adenosyl-L-methionine:cobalt-precorrin-6B C15-methyltransferase (C12-decarboxylating) | S-Adenosyl-L-methionine + Cobalt-precorrin 6B <=> CO2 + S-Adenosyl-homocysteine + H+ + Cobalt-precorrin 7 | EC 2.1.1.196
7. rxn07588 | R07774 | S-Adenosyl-homocysteine + H+ + Cobalt-precorrin 7 => S-Adenosyl-L-methionine + Cobalt-precorrin 6B | EC 2.1.1.-, 2.1.1.132
8. rxn05005 | S-adenosyl-L-methionine:uroporphyrinogen-III C-methyltransferase | S-Adenosyl-L-methionine + UroporphyrinogenIII <=> S-Adenosyl-homocysteine + H+ + Precorrin 1 | EC 2.1.1.107
9. rxn05006 | S-adenosyl-L-methionine:precorrin-1 C-methyltransferase | S-Adenosyl-L-methionine + Precorrin 1 <=> S-Adenosyl-homocysteine + Precorrin 2 | EC 2.1.1.107
10. rxn02774 | S-Adenosyl-L-methionine:uroporphyrin-III C-methyltransferase | NAD + Precorrin 2 <=> NADH + 2 H+ + Sirohydrochlorin | EC 1.3.1.76
11. rxn04045 | sirohydrochlorin cobalt-lyase | Co2+ + Sirohydrochlorin <=> 2 H+ + Cobalt-precorrin 2 | EC 4.99.1.3
12. rxn14270 | S-adenosyl-L-methionine:cobalt-factor-II C20-methyltransferase | S-Adenosyl-L-methionine + Cobalt-precorrin 2 <=> S-Adenosyl-homocysteine + H+ + Cobalt-factor III | EC 2.1.1.151
13. rxn48543 | unnamed reaction | Cobalt-factor III + Donor-H2 <=> Cobalt-precorrin 3 + Acceptor
14. rxn39512 | cobalt-precorrin-4 methyltransferase | S-Adenosyl-L-methionine + H+ + Cobalt-precorrin 4 <=> S-Adenosyl-homocysteine + Cobalt-precorrin 5A | EC 2.1.1.271
15. rxn39858 | cobalt-precorrin 5A acylhydrolase | H2O + Cobalt-precorrin 5A <=> Acetaldehyde + Cobalt-precorrin 5B | EC 3.7.1.12
16. rxn41859 | unnamed reaction | 2 H+ => Co2+ + Sirohydrochlorin | EC 4.99.1.3
17. rxn06979 | cobyrinate:L-glutamine amido-ligase (ADP-forming) | 2 H2O + 2 ATP + 2 L-Glutamine + Cobyrinate <=> 2 ADP + 2 Phosphate + 2 L-Glutamate + 2 H+ + Cob(II)yrinate diamide | EC 6.3.5.11
18. rxn25131 | CbiT | S-Adenosyl-L-methionine + Cobalt-precorrin 7 => CO2 + S-Adenosyl-homocysteine + H+ + cobalt-precorrin-8x | EC 2.1.1.196
19. rxn25132 | RXN-8768.c | 2 H+ + cobalt-precorrin-8x <=> Cobyrinate | EC 5.4.99.60
20. rxn39513 | cobalt-precorrin-6B:NAD+ oxidoreductase | NADH + 2 H+ + Cobalt-precorrin 6 <=> NAD + Cobalt-precorrin 6B | EC 1.3.1.106
21. rxn46637 | unnamed reaction | S-Adenosyl-L-methionine + Cobalt-precorrin 7 <=> S-Adenosyl-homocysteine + H+ + cobalt-precorrin-8x | EC 2.1.1.289

Name of this MetaCyc pathway: cob(II)yrinate a,c-diamide biosynthesis I (early cobalt insertion)
Classes: cob(II)yrinate a,c-diamide biosynthesis; Adenosylcobalamin de novo Biosynthesis; Adenosylcobamide Biosynthesis; Cobamide de novo Biosynthesis; Cobamide Biosynthesis; Vitamin Biosynthesis; Cofactor, Prosthetic Group, Electron Carrier, and Vitamin Biosynthesis
Contained in: adenosylcobalamin biosynthesis I (anaerobic)